Organism: Homo sapiens
Source: miRTarBase
Content: experimentally tested microRNA to target interactions; genes are those of the organism named

Weak evidence from HITS-CLIP, PMID 19536157 (4):
CDH5, LCE1A, SNX12, CDCA4

Weak evidence from HITS-CLIP, PMID 23313552 (6):
ZNF185, DCUN1D5, FOLR1, SRCAP, MAU2, ATP1B3

Weak evidence from HITS-CLIP, PMID 23824327 (5):
- THBD (thrombomodulin)
- IQSEC1 (IQ motif and Sec7 domain ArfGEF 1)
- MPHOSPH8 (M-phase phosphoprotein 8)
- XKR4 (XK related 4)
- PMEPA1 (prostate transmembrane protein, androgen induced 1)

Weak evidence from HITS-CLIP, PMID 27418678 (1):
- SH3TC2 (SH3 domain and tetratricopeptide repeats 2)

Weak evidence from PAR-CLIP, PMID 20371350 (3):
SLC6A9, ZNF322P1, BCL2L12

Weak evidence from PAR-CLIP, PMID 21572407 (3):
- AURKA (aurora kinase A)
- SH3GLB1 (SH3 domain containing GRB2 like, endophilin B1)
- ZMAT4 (zinc finger matrin-type 4)

Weak evidence from PAR-CLIP, PMID 22012620 (5):
- CRIPTO3 (cripto, EGF-CFC family member 3)
- FRK (fyn related Src family tyrosine kinase)
- N4BP1 (NEDD4 binding protein 1)
- PUM2 (pumilio RNA binding family member 2)
- RBMS2 (RNA binding motif single stranded interacting protein 2)

Weak evidence from PAR-CLIP, PMID 22100165 (4):
AIRIM, AGO1, CTIF, CPSF2

Weak evidence from PAR-CLIP, PMID 22291592 (1):
KMT2A

Weak evidence from PAR-CLIP, PMID 23446348 (7):
CDKN1B EVX1 FBXO41 NABP1 NUP62 SMUG1 YTHDF3

Weak evidence from PAR-CLIP, PMID 23592263 (44):
- ALS2CL (ALS2 C-terminal like)
- AMER1 (APC membrane recruitment protein 1)
- AMOTL2 (angiomotin like 2)
- ATP6V0A2 (ATPase H+ transporting V0 subunit a2)
- ATXN7L3B (ataxin 7 like 3B)
- BCL7B (BAF chromatin remodeling complex subunit BCL7B)
- BICRAL (BICRA like chromatin remodeling complex associated protein)
- CAVIN1 (caveolae associated protein 1)
- CBX5 (chromobox 5)
- CDC42SE1 (CDC42 small effector 1)
- CTDNEP1 (CTD nuclear envelope phosphatase 1)
- DNM2 (dynamin 2)
- EXT2 (exostosin glycosyltransferase 2)
- GJB1 (gap junction protein beta 1)
- GXYLT2 (glucoside xylosyltransferase 2)
- HOXC4 (homeobox C4)
- ICMT (isoprenylcysteine carboxyl methyltransferase)
- KCNH1 (potassium voltage-gated channel subfamily H member 1)
- KMT2D (lysine methyltransferase 2D)
- LMNB2 (lamin B2)
- MARK2 (microtubule affinity regulating kinase 2)
- MEX3A (mex-3 RNA binding family member A)
- MIDN (midnolin)
- NEUROD2 (neuronal differentiation 2)
- NOC2L (NOC2 like nucleolar associated transcriptional repressor)
- PACSIN1 (protein kinase C and casein kinase substrate in neurons 1)
- PPM1L (protein phosphatase, Mg2+/Mn2+ dependent 1L)
- REEP5 (receptor accessory protein 5)
- RGMB (repulsive guidance molecule BMP co-receptor b)
- RPL13A (ribosomal protein L13a)
- RPS24 (ribosomal protein S24)
- SDC2 (syndecan 2)
- SRSF1 (serine and arginine rich splicing factor 1)
- SSTR1 (somatostatin receptor 1)
- SUV39H1 (SUV39H1 histone lysine methyltransferase)
- SYT7 (synaptotagmin 7)
- TBC1D2B (TBC1 domain family member 2B)
- TIMM22 (translocase of inner mitochondrial membrane 22)
- TMEM109 (transmembrane protein 109)
- TMPRSS5 (transmembrane serine protease 5)
- TXNIP (thioredoxin interacting protein)
- UPK2 (uroplakin 2)
- ZNF444 (zinc finger protein 444)
- ZSWIM4 (zinc finger SWIM-type containing 4)

Weak evidence from PAR-CLIP, PMID 24398324 (4):
- CCNL1 (cyclin L1)
- SOD2 (superoxide dismutase 2)
- GIGYF1 (GRB10 interacting GYF protein 1)
- RAB25 (RAB25, member RAS oncogene family)

Weak evidence from PAR-CLIP, PMID 26701625 (38):
ACACA, BCL2L1, BSN, CAPS, CBX6, CDKN1A, CHCHD10, FKBP8, FZR1, GAN, GDF15, LDB1, LUZP1, MLLT1, NACC2, NFE2L1, NPLOC4, NR1H2, NUMBL, PLAGL2, PRSS8, RAB1B, RANGAP1, RCOR1, REEP4,
RHBDF2, RHOG, RPAP1, SBNO1, SEC61A1, SLC25A22, SOCS7, SOWAHC, TFAP2A, TM9SF4, TPI1, TRPV2, TTYH3

Weak evidence from PAR-CLIP, PMID 27292025 (12):
- ABCG4 (ATP binding cassette subfamily G member 4)
- NUDT3 (nudix hydrolase 3)
- RUBCNL (rubicon like autophagy enhancer)
- EIF5AL1 (eukaryotic translation initiation factor 5A like 1)
- RPL41 (ribosomal protein L41)
- MCFD2 (multiple coagulation factor deficiency 2, ER cargo receptor complex subunit)
- ZNF614 (zinc finger protein 614)
- LINC03040 (long independently transcribed non-coding RNA 3040)
- DRG1 (developmentally regulated GTP binding protein 1)
- POTEM (POTE ankyrin domain family member M)
- POTEG (POTE ankyrin domain family member G)
- ARL6IP1 (ARL6 interacting reticulophagy regulator 1)

microRNA: hsa-miR-4436b-3p
